Organism: Thermosipho africanus TCF52B
Source: RegPrecise 3
Regulator type: RNA regulatory element
Size: 8 genes in 1 operons
Method: comparative genomics reconstruction; positions are relative to the first gene's start codon

Regulated operons:
Operon asd-dapF-dapA-dapB-dapD-lysC-argD-THA_177
  Element: ATACGATCGGAGGCG... at -246 (score 125.2)
  asd (THA_170): Aspartate-semialdehyde dehydrogenase (EC 1.2.1.11)
  dapF (THA_171): Diaminopimelate epimerase (EC 5.1.1.7)
  dapA (THA_172): Dihydrodipicolinate synthase (EC 4.2.1.52)
  dapB (THA_173): Dihydrodipicolinate reductase (EC 1.3.1.26)
  dapD (THA_174): 2,3,4,5-tetrahydropyridine-2,6-dicarboxylate N-acetyltransferase (EC 2.3.1.89)
  lysC (THA_175): Aspartokinase (EC 2.7.2.4)
  argD (THA_176): Acetylornithine aminotransferase (EC 2.6.1.11)
  THA_177: lipase/acylhydrolase, GDSL family

Regulon: Lysine regulon
Biological process: Lysine biosynthesis
Effector: Lysine
Regulator family: RF00168
Regulog: Lysine - Thermotogales
